Glucuronidation

Organism: Homo sapiens
Source: Reactome R-HSA-156588; GO: glucuronate metabolic process (GO:0019585)

Glucuronidation conjugation utilizes UDP-glucuronosyltransferases (UGTs; EC 2.4.1.17) to catalyze a wide range of diverse endogenous and xenobiotic compounds. Glucuronidation is the major pathway in phase II metabolism and accounts for approximately 35% of drug conjugation. UGTs are microsomal membrane-bound and catalyze the transfer of a glucuronate group of uridine diphosphoglucuronate (UDPGA, a co-substrate) to the functional group of specific substrates. UDPGA is synthesized from glucose-1-phosphate (G1P). G1P is required for glycolysis and is present in high concentrations in the cell, making it is unlikely to be a limiting factor in UDPGA synthesis. UDP is added to G1P to form UDP-glucose which is then dehydrogenated to form UDPGA. The basic reaction is
UDP-Glucuronate + acceptor -> UDP + acceptor-beta-D-glucuronide
The effect of this conjugation is to confer polarity to the substrate which can then be easily excreted in urine or bile. Functional groups acted on include hydroxyl, carboxylate, amino and sulfate groups. There are 2 families of UGTs, UGT1 and UGT2 which are further sub-divided into 3 subfamilies, UGT1A, UGT2A and UGT2B. There are more than 26 different isozymes in humans, of which 18 are functional proteins. They are composed of 527-530 residues and have a molecular weight of 50-57KDa.
The UGT1 family comprises of 9 proteins (UGT1A1, 1A3-1A10) but only 5 have been isolated in humans. Example substrates which are glucuronidated are acetaminophen by UGT1A6 and bilirubin by UGT1A1. Members of the UGT2 subfamily are each encoded by their own genes, in contrast to UGT1As which are encoded at the UGT1 locus. Example substrates are morphine conjugation by UGT2B7 and androgenic steroid conjugation by UGT2B17.
Xenobiotics conjugated with glucuronic acid can be substrates for beta-glucuronidase, an enzyme common in gut microflora. This enzyme can release the parent or phase I metabolite which can be reabsorbed. It can then either re-exert it's original effects or be conjugated by glucuronic acid again. This cycle is called enterohepatic circulation and can delay the elimination of the xenobiotic.
Evidence (PubMed): 10836148, 14977861

Part of: Phase II - Conjugation of compounds
Child pathways:
- Formation of the active cofactor, UDP-glucuronate

Steps, following the curated links (steps without a link are placed after those that make their inputs):

(1) UGT1A4 transfers GlcA from UDP-GlcA to BIL to form BMG
Equation: BIL + UDP-GlcA => BMG + UDP
Takes place in: endoplasmic reticulum lumen
Enzyme or catalyst: UGT1A4 [endoplasmic reticulum membrane], glucuronosyltransferase activity (EC 2.4.1.17)
Bilirubin (BIL) is a breakdown product of heme. Its accumulation in the blood can be fatal. It is highly lipophilic and thus requires conjugation to become more water soluble to aid excretion. Both UGT1A1 tetramer and UGT1A4 can transfer glucuronic acid (GlcA) to bilirubin to form either its monoglucuronide (BMG) or diglucuronide (BDG) conjugates (Bosma et al. 1994, Ritter et al. 1992, Peters & Jansen 1986, Gorden et al. 1983, Choudhury et al. 1981, Fevery et al. 1971).
Where:
  BIL = bilirubin(2-)
  UDP-GlcA = UDP-alpha-D-glucuronate(3-)
  BMG = mono(glucosyluronic acid)bilirubin
Evidence (PubMed): 4639028, 8027054, 6796486, 3082969, 1339448, 6654901
Follows, from another pathway: SLC35D1 hexamer transports UDP-GlcA, UDP-GlcNAc from cytosol to endoplasmic reticulum lumen (in Transport of nucleotide sugars); BIL translocates from the cytosol to the ER lumen (in Heme degradation)
Followed by: step 4, step 3
Leads on, in another pathway, to: BMG, BDG translocates from ER lumen to cytosol (in Heme degradation)

(2) UGT1A1 transfers GlcA from UDP-GlcA to BIL to form BMG
Equation: BIL + UDP-GlcA => BMG + UDP
Takes place in: endoplasmic reticulum lumen
Enzyme or catalyst: UGT1A1 [endoplasmic reticulum membrane], glucuronosyltransferase activity (EC 2.4.1.17)
Bilirubin (BIL) is a breakdown product of heme. Its accumulation in the blood can be fatal. It is highly lipophilic and thus requires conjugation to become more water soluble to aid excretion. Both UGT1A1 tetramer and UGT1A4 can transfer glucuronic acid (GlcA) to bilirubin to form either its monoglucuronide (BMG) or diglucuronide (BDG) conjugates (Bosma et al. 1994, Ritter et al. 1992, Peters & Jansen 1986, Gorden et al. 1983, Choudhury et al. 1981, Fevery et al. 1971).
Evidence (PubMed): 8027054, 1339448
Follows, from another pathway: SLC35D1 hexamer transports UDP-GlcA, UDP-GlcNAc from cytosol to endoplasmic reticulum lumen (in Transport of nucleotide sugars); BIL translocates from the cytosol to the ER lumen (in Heme degradation)
Followed by: step 4, step 3
Leads on, in another pathway, to: BMG, BDG translocates from ER lumen to cytosol (in Heme degradation)

(3) UGT1A4 transfers GlcA from UDP-GlcA to BMG to form BDG
Equation: BMG + UDP-GlcA => BDG + UDP
Takes place in: endoplasmic reticulum lumen
Enzyme or catalyst: UGT1A4 [endoplasmic reticulum membrane], glucuronosyltransferase activity (EC 2.4.1.17)
The principal conjugate of bilirubin in bile is bilirubin diglucuronide (BDG). UGT1A4 can transfer glucuronic acid (GlcA) to bilirubin (BIL) and bilirubin monoglucuronide (BMG) to form both the monoglucuronide and the diglucuronide (BDG) conjugates respectively (Ritter et al. 1992).
Where:
  BDG = bis(beta-glucosyluronate)bilirubin
Evidence (PubMed): 1339448
Follows, from another pathway: SLC35D1 hexamer transports UDP-GlcA, UDP-GlcNAc from cytosol to endoplasmic reticulum lumen (in Transport of nucleotide sugars)
Leads on, in another pathway, to: BMG, BDG translocates from ER lumen to cytosol (in Heme degradation)

(4) UGT1A1 tetramer transfers GlcA from UDP-GlcA to BMG to form BDG
Equation: BMG + UDP-GlcA => BDG + UDP
Takes place in: endoplasmic reticulum lumen
Enzyme or catalyst: UGT1A1 tetramer [endoplasmic reticulum membrane], glucuronosyltransferase activity (EC 2.4.1.17)
The principal conjugate of bilirubin in bile is bilirubin diglucuronide (BDG). The monomeric forms of UGT1A1 (Bilirubin UDP-glucuronyltransferase 1) only conjugates the first step of bilirubin conjugation to form the monoglucuronide. A tetrameric form of UGT1A1 can transfer glucuronic acid (GlcA) to bilirubin (BIL) and bilirubin monoglucuronide (BMG) to form both the monoglucuronide and the diglucuronide (BDG) conjugates respectively (Peters & Jansen 1986, Gorden et al. 1983, Choudhury et al. 1981, Fevery et al. 1971).
Where:
  UGT1A1 tetramer = complex of 4 UGT1A1
Evidence (PubMed): 4639028, 6796486, 3082969, 6654901
Follows, from another pathway: SLC35D1 hexamer transports UDP-GlcA, UDP-GlcNAc from cytosol to endoplasmic reticulum lumen (in Transport of nucleotide sugars)
Leads on, in another pathway, to: BMG, BDG translocates from ER lumen to cytosol (in Heme degradation)

(5) UGTs transfer GlcA from UDP-GlcA to O-centre substrates
Equation: O-centre functional group substrate + UDP-GlcA => O-glucuronide + UDP
Takes place in: endoplasmic reticulum lumen
Enzyme or catalyst: UGTs (O-GlcA forming) [endoplasmic reticulum membrane], glucuronosyltransferase activity (EC 2.4.1.17)
Typical O-centred substrates were chosen as examples for these isozymes. Many UDP-glucuronosyltransferases (UGTs) can transfer the glucuronyl moiety (GlcA) from UDP-GlcA to the O-centre functional group of many substrates, including salicylate (ST), to form 4-O-glucuronides (Casarett & Doull 1995, Babu et al. 1996; Kuehl et al, 2006).
Where:
  O-centre functional group substrate = any of paracetamol, DSQ, NHABP, PhOH, ST (hepatocyte)
  DSQ = debrisoquin
  NHABP = N-hydroxy-4-aminobiphenyl
  PhOH = phenol
  ST (hepatocyte) = salicylate
  O-glucuronide = any of APAP-GlcA, DSQ-OG, N-hydroxy-4-aminobiphenyl O-glucuronide, Phenyl glucuronate, SAPG
  APAP-GlcA = acetaminophen O-beta-D-glucosiduronate
  DSQ-OG = N-hydroxydebrisoquine O-glucuronide
  Phenyl glucuronate = phenol O-(beta-D-glucuronide)
  SAPG = 1-salicylate O-glucuronide(1-)
  UGTs (O-GlcA forming) = any of UGT1A1, UGT1A6, UGT1A3, UGT1A4, UGT1A5, UGT1A7, UGT1A8, UGT1A9, UGT2A1, UGT2A2, UGT2B10, UGT2B11, UGT2B15, UGT2B17, UGT2B28, UGT2B4, UGT2B7, UGT2A3, UGT3A1, UGT3A2
Evidence (PubMed): 16258079, 8687483
Follows, from another pathway: ASA-,ST diffuse into the ER lumen (in Aspirin ADME); CES1,CES2 hydrolyze ASA- to ST (in Aspirin ADME); SLC35D1 hexamer transports UDP-GlcA, UDP-GlcNAc from cytosol to endoplasmic reticulum lumen (in Transport of nucleotide sugars); N-hydroxylation of 4-aminobiphenyl (in Aromatic amines can be N-hydroxylated or N-dealkylated by CYP1A2)
Leads on, in another pathway, to: ST metabolites diffuse out of ER lumen (in Aspirin ADME)

(6) ABHD10 hydrolyses MPAG
Equation: AMPAG + H2O => MPA + GlcA
Takes place in: mitochondrial matrix
Enzyme or catalyst: ABHD10, hydrolase activity, hydrolyzing O-glycosyl compounds (EC 3.2.1)
Mycophenolic acid (MPA) is the active metabolite of the immunosuppressant drug mycophenolate mofetil (MMF) and is primarily metabolised by glucuronidation to a phenolic glucuronide (MPAG) and an acyl glucuronide (AMPAG), a potential immunotoxic metabolite. Mitochondrial mycophenolic acid acyl-glucuronide esterase (ABHD10) deglucuronidates AMPAG thereby ABHD10 could play a role in the protection against acyl glucuronide-induced toxicity (Iwamura et al. 2012).
Where:
  AMPAG = mycophenolic acid O-acyl-glucuronide
  MPA = mycophenolate
  GlcA = D-glucuronate
Evidence (PubMed): 22294686

(7) Formation of N-glucuronides
Equation: N-centre functional group substrate + UDP-GlcA => N-glucuronide + UDP
Takes place in: endoplasmic reticulum lumen
Enzyme or catalyst: UGT1A3,A4,A9 [endoplasmic reticulum membrane], glucuronosyltransferase activity (EC 2.4.1.17)
Typical N-centred substrates were chosen as examples for these isozymes.
Where:
  N-centre functional group substrate = any of Nicotine, TAM
  Nicotine = (S)-nicotine
  TAM = tamoxifen [Guide to Pharmacology:1016]
  N-glucuronide = any of TAMNG, Nicotine N-glucuronide
  TAMNG = tamoxifen N-beta-D-glucosiduronic acid
  Nicotine N-glucuronide = (S)-nicotinium N-alpha-D-glucosiduronate
  UGT1A3,A4,A9 = any of UGT1A4, UGT1A3, UGT1A9
Evidence (PubMed): 12433823, 15135306, 14570768
Follows, from another pathway: SLC35D1 hexamer transports UDP-GlcA, UDP-GlcNAc from cytosol to endoplasmic reticulum lumen (in Transport of nucleotide sugars)

(8) UGT1A10 transfers GlcA from UDP-GlcA to GCTN
Equation: UDP-GlcA + GCTN => GCTN4OG + UDP
Takes place in: endoplasmic reticulum lumen
Enzyme or catalyst: UGT1A10 [endoplasmic reticulum membrane], glucuronosyltransferase activity (EC 2.4.1.17)
Isoflavones are a class of dietary polyphenols called phytoestrogens which are found in soy and soy foods, alfalfa sprouts and red clover. They possess biological activities ranging from anticancer to cardiovascular protective effects (Zhou et al. 2016). Despite their health claims, making these compounds into chemo-preventive or chemo-therapeutic agents is complicated by their low bioavailabilities (<5%), the result of extensive first-pass metabolism by phase II enzymes including UGTs and SULTs (Hu 2007). Four UDP-glucuronosyltransferase 1A (UGT1A) isoforms share the responsibility of metabolising various isoflavones. UGT1A10 is mainly expressed in the intestine and is located on the ER membrane of these cells. It can transfer the glucuronyl moiety from UDP-GlcA to the isoflavone glycitein (GCTN) to form glycitein 4-O-glucuronide (GCTN4OG) (Tang et al. 2009).
Where:
  GCTN = glycitein
  GCTN4OG = glycitein 4'-O-glucuronide
Evidence (PubMed): 18052085, 19545173, 27556486

Members (sub-pathways included) (27): ABHD10, SLC35D1, SLC35D2, UGDH, UGP2, UGT1A1, UGT1A10, UGT1A3, UGT1A4, UGT1A5, UGT1A6, UGT1A7, UGT1A8, UGT1A9, UGT2A1, UGT2A2, UGT2A3, UGT2B10, UGT2B11, UGT2B15, UGT2B17, UGT2B28, UGT2B4, UGT2B7, UGT3A1, UGT3A2, UXS1